One subsystem of  (BioModels MODEL2408040003), a genome-scale metabolic model of an unnamed organism: 8 reactions and 9 genes.

1. Malonyl-CoA decarboxylase, EC 4.1.1.9
   H + Malonyl_CoA → Acetyl_CoA + CO2  (mitochondria)
   Genes: LdBPK_070820

2. methylmalonyl-CoA mutase, EC 5.4.99.2
   R Methylmalonyl CoA ⇌ Succinyl_CoA  (mitochondria)
   Genes: LdBPK_270310

3. Acyl-CoA dehydrogenase (2-Methylbutanoyl - trans-2-methylbut), EC 1.3.8.7
   FAD + 2 Methylbutanoyl CoA ⇌ FADH2 + trans 2 Methylbut 2 enoyl CoA  (mitochondria)
   Genes: LdBPK_060910 or LdBPK_070150 or LdBPK_282700 or LdBPK_352780

4. propionyl-CoA dehydrogenase, EC 1.3.8.7
   FADH2 + Acrylyl_coa ⇌ FAD + Propanoyl_CoA  (mitochondria)
   Genes: LdBPK_060910 or LdBPK_070150 or LdBPK_282700 or LdBPK_352780

5. Propionyl-CoA carboxylase, EC 6.4.1.3
   ATP + Bicarbonate + Propanoyl_CoA → H + ADP + Phosphate + S Methylmalonyl CoA  (mitochondria)
   Genes: LdBPK_010050 and LdBPK_280260

6. methylmalonyl-CoA epimerase, EC 5.1.99.1
   R Methylmalonyl CoA ⇌ S Methylmalonyl CoA  (mitochondria)
   Genes: LdBPK_260030

7. Acyl-CoA dehydrogenase (Methacryl-Isobutyr), EC 1.3.8.7
   FAD + Isobutyryl_CoA ⇌ FADH2 + 2 Methylprop 2 enoyl CoA  (mitochondria)
   Genes: LdBPK_060910 or LdBPK_070150 or LdBPK_282700 or LdBPK_352780

8. acyl-CoA dehydrogenase, EC 1.3.8.7
   FAD + Isovaleryl_CoA ⇌ FADH2 + 3 Methylbut 2 enoyl CoA  (mitochondria)
   Genes: LdBPK_060910 or LdBPK_070150 or LdBPK_282700 or LdBPK_352780

Genes: LdBPK_070820, LdBPK_270310, LdBPK_010050, LdBPK_280260, LdBPK_060910, LdBPK_070150, LdBPK_282700, LdBPK_352780, LdBPK_260030

Subsystem: *Propanoate Metabolism